Text mining of the figure suggests these Homo sapiens genes: MID2, MID1, CDC42, CNA1

Caption: Signalling pathways that regulate cell wall remodelling of Candida albicans. The HOG1, CEK1 and PKC MAP kinase cascades and the Ca2+–calcineurin signalling pathway control a number of cellular processes including cell wall synthesis and maintenance. Upstream of the MAP kinase cascades are membrane sensors (Wsc family, Mid2, Mtl1, Sho1 and Sln1) that detect alterations in the wall and convey the signal to the internal components of the pathway. The PKC pathway plays a critical role in the response to echinocandins and the first component that is activated is Rho1, which also acts as a regulatory sub-unit of β-(1,3)-glucan synthase. Rho1 activates Protein kinase C, which phosphorylates and activates the MAP kinase kinase kinase Bck1, which in turn activates the MAP kinase kinase Mkk2, which then phosphorylates Mkc1. A number of transcription factors contribute to the response to echinocandins including Cas5 and Sko1. The Rlm1 and Bcr1 transcription factors also control the expression of a number of cell wall related genes. In S. cerevisiae Pkc1 is involved in targeting Chs3 to the plasma membrane in response to heat shock. Significant re-wiring of signalling pathways is evident in C. albicans, compared to the S. cerevisiae paradigm, for example, the role of the CaSko1 transcription factor in response to caspofungin is independent of Hog1 MAP kinase but involves the Psk1 PAK kinase. The calcineurin pathway is activated by calcium that may enter cells through membrane-localised channels Cch1 and Mid1 or a third minor channel Fig. 1, alternatively calcium may be released from intracellular stores. Ca2+ binds to and activates calmodulin (Cmd1) that in turn activates the phosphatase calcineurin, which is made up of two sub-units Cna1 and Cnb1. Calcineurin dephosphorylates the transcription factor Crz1, which moves into the nucleus and induces expression of genes through binding to CDREs (calcium dependent response elements) within their promoter sequences. FK506 binding to Fpr1 or cylosporin A binding to cycophilin Cpr1 results in calcineurin inhibition. Adapted from ().
Paper: Fungal echinocandin resistance. Louise A. Walker, et al. Fungal Genet Biol. 2010 Feb;47(2):117-126. PMC2812698, F1
Pathway figure: Signalling pathways that regulate cell wall remodelling of Candida albicans
